3,5-dicarbethoxy-2,6-dimethyl-4-ethyl-1,4-dihydropyridine
Mus musculus, Comparative Toxicogenomics Database, MeSH C030826

3,5-dicarbethoxy-2,6-dimethyl-4-ethyl-1,4-dihydropyridine results in increased expression of mRNA:
- Cyp2a5 (PMID 9007836)
